Organism: Homo sapiens

Steps in order:

(1) Activated NTRK2 binds CDK5
Equation: CDK5:p35 + BDNF:p-5Y-NTRK2 homodimer -> BDNF:p-5Y-NTRK2 homodimer:CDK5:p35
Compartment: plasma membrane
BDNF-activated NTRK2 binds CDK5 indirectly, by interacting with p35, a non-cyclin activator of CDK5 which forms a complex with CDK5 (Cheung et al. 2007).
Where:
  CDK5:p35 = complex of CDK5, MyrG-CDK5R1(2-307)
  MyrG-CDK5R1(2-307): with N-myristoylglycine at 2
  BDNF:p-5Y-NTRK2 homodimer = complex of p-5Y-NTRK2, BDNF:p-5Y-TRKB
  p-5Y-NTRK2: with O4'-phospho-L-tyrosine at 516, O4'-phospho-L-tyrosine at 702, O4'-phospho-L-tyrosine at 706, O4'-phospho-L-tyrosine at 707, O4'-phospho-L-tyrosine at 817
  BDNF:p-5Y-TRKB = complex of p-5Y-NTRK2, BDNF homodimer
  BDNF homodimer = complex of 2 BDNF
  BDNF:p-5Y-NTRK2 homodimer:CDK5:p35 = complex of CDK5:p35, BDNF:p-5Y-NTRK2 homodimer
References, PMID: 17341134
Follows, from another pathway: BDNF-bound NTRK2 dimers trans-autophosphorylate
Followed by: step 2

(2) NTRK2 phosphorylates CDK5
Equation: ATP [cytosol] + BDNF:p-5Y-NTRK2 homodimer:CDK5:p35 [plasma membrane] -> ADP [cytosol] + BDNF:p-5Y-NTRK2 homodimer:p-Y15-CDK5:p35 [plasma membrane]
Catalyst: BDNF:p-5Y-NTRK2 homodimer:CDK5:p35 [plasma membrane], protein tyrosine kinase activity (active unit: BDNF:p-5Y-NTRK2 homodimer) (EC 2.7.10.2)
BDNF-activated NTRK2 (TRKB) phosphorylates CDK5 on tyrosine residue Y15, thus increasing CDK5 catalytic activity (Cheung et al. 2007).
Where:
  BDNF:p-5Y-NTRK2 homodimer:p-Y15-CDK5:p35 = complex of pCdk5:p35, BDNF:p-5Y-NTRK2 homodimer
  pCdk5:p35 = complex of p-Y15-CDK5, MyrG-CDK5R1(2-307)
  p-Y15-CDK5: with O4'-phospho-L-tyrosine at 15
References, PMID: 17341134
Followed by: step 3

(3) CDK5 phosphorylates NTRK2
Equation: 2 ATP [cytosol] + BDNF:p-5Y-NTRK2 homodimer:p-Y15-CDK5:p35 [plasma membrane] -> 2 ADP [cytosol] + pCdk5:p35 [plasma membrane] + BDNF:p-5Y,S479-NTRK2 homodimer [plasma membrane]
Catalyst: BDNF:p-5Y-NTRK2 homodimer:p-Y15-CDK5:p35 [plasma membrane], protein serine/threonine kinase activity (active unit: pCdk5:p35) (EC 2.7.11.-)
CDK5 phosphorylates NTRK2 (TRKB) on serine residue S479 (corresponds to S478 in mouse and rat Ntrk2). CDK5-mediated phosphorylation does not affect NTRK2-mediated activation of RAS, PLCgamma or PI3K signaling (Cheung et al. 2007, Lai et al. 2012). It was originally suggested that S479 phosphorylation was needed for NTRK2-mediated activation of CDC42, which plays a role in dendritic growth (Cheung et al. 2007), but the involvement of CDC42 was later disputed (Lai et al. 2012).
CDK5 activated by chemical long-term potentiation, independently of BDNF and NTRK2, can phosphorylate intracellular NTRK2 at S479 and promote its insertion into plasma membrane (Zhao et al. 2009), but S479 phosphorylation does not significantly affect NTRK2 localization in vivo (Lai et al. 2012).
Where:
  BDNF:p-5Y,S479-NTRK2 homodimer = complex of p-5Y,S479-NTRK2, BDNF:p-5Y,S479-TRKB
  p-5Y,S479-NTRK2: with O4'-phospho-L-tyrosine at 516, O4'-phospho-L-tyrosine at 702, O4'-phospho-L-tyrosine at 706, O4'-phospho-L-tyrosine at 707, O4'-phospho-L-tyrosine at 817, O-phospho-L-serine at 479
  BDNF:p-5Y,S479-TRKB = complex of p-5Y,S479-NTRK2, BDNF homodimer
References, PMID: 19671665, 23064382, 17341134
Followed by: step 4

(4) NTRK2 binds TIAM1
Equation: Tiam1 [cytosol] + BDNF:p-5Y,S479-NTRK2 homodimer [plasma membrane] -> BDNF:p-5Y,S479-NTRK2 homodimer:TIAM1 [plasma membrane]
TIAM1, a guanine nucleotide exchange factor (GEF) for the RHO GTPase RAC1, binds to NTRK2 (TRKB) phosphorylated at serine residue S479 (corresponds to S478 in mice) by CDK5 (Lai et al. 2012).
Where:
  BDNF:p-5Y,S479-NTRK2 homodimer:TIAM1 = complex of Tiam1, BDNF:p-5Y,S479-NTRK2 homodimer
References, PMID: 23064382
Followed by: step 5

(5) NTRK2 promotes TIAM1 phosphorylation
Equation: BDNF:p-5Y,S479-NTRK2 homodimer:TIAM1 [plasma membrane] + ATP [cytosol] -> ADP [cytosol] + BDNF:p-5Y,S479-NTRK2:p-Y829-TIAM1 [plasma membrane]
Catalyst: BDNF:p-5Y,S479-NTRK2 homodimer:TIAM1 [plasma membrane], protein tyrosine kinase activity (active unit: BDNF:p-5Y,S479-NTRK2 homodimer) (EC 2.7.10.2)
Upon binding to NTRK2 (TRKB), TIAM1 is phosphorylated at tyrosine residue Y829, presumably by NTRK2, but this has not been shown directly (Lai et al. 2012).
Where:
  BDNF:p-5Y,S479-NTRK2:p-Y829-TIAM1 = complex of p-Y829-TIAM1, BDNF:p-5Y,S479-NTRK2 homodimer
  p-Y829-TIAM1: with O4'-phospho-L-tyrosine at 829
References, PMID: 23064382
Followed by: step 6

(6) NTRK2 and CDK5 promote activation of RAC1 by TIAM1
Equation: RAC1:GDP [plasma membrane] + GTP [cytosol] -> RAC1:GTP [plasma membrane] + GDP [cytosol]
Catalyst: BDNF:p-5Y,S479-NTRK2:p-Y829-TIAM1 [plasma membrane], guanyl-nucleotide exchange factor activity (active unit: p-Y829-TIAM1)
TIAM1, activated by binding to CDK5-phosphorylated and BDNF-activated NTRK2 (TRKB), promotes guanine nucleotide exchange on RAC1, which results in formation of the active RAC1:GTP complex (Lai et al. 2012).
Where:
  RAC1:GDP = complex of GDP, RAC1
  RAC1:GTP = complex of GTP, RAC1
References, PMID: 23064382

Participating genes (6): BDNF, CDK5, CDK5R1, NTRK2, RAC1, TIAM1

Pathway: Activated NTRK2 signals through CDK5
Reactome R-HSA-9032845

Part of: Signaling by NTRK2 (TRKB)

CDK5, in complex with its activator CDK5R1 (p35), binds to BDNF-activated NTRK2 (TRKB). NTRK2 promotes CDK5 catalytic activity by phosphorylating CDK5 at tyrosine residue Y15 (Cheung et al. 2007), although CDK5 can also be phosphorylated at Y15 independently of NTRK2 (Zhao et al. 2009). CDK5 phosphorylates serine residue S479 of NTRK2 (corresponds to S478 in mouse and rat) (Cheung et al. 2007, Zhao et al. 2009). Phosphorylation of NTRK2 at S479 is needed for BDNF-triggered dendritic growth (Cheung et al. 2007), hippocampal long-term potentiation (LTP) and spatial memory (Lai et al. 2012). These processes involve NTRK2-mediated activation of RHO GTPases RAC1 (Lai et al. 2012) and possibly CDC42 (Cheung et al. 2007). In cultured isolated neurons, phosphorylation at S479 affects localization of NTRK2 (Zhao et al. 2009), but this does not appear to be the case in vivo (Lai et al. 2012).
CDK5-mediated phosphorylation of NTRK2 was suggested to influence the level of AKT activity, downstream mTOR signaling and DLG4 (PSD-95) expression, but further elucidation is needed (Lai et al. 2012).
Signaling by TRKB and CDK5 plays a role in inflammation induced hypersensitivity to heat-triggered pain in rats (Zhang et al. 2014).
References, PMID: 19671665, 24465591, 23064382, 17341134